(9Z,12Z,15Z,18Z,21Z)-tetracosapentaenoyl-CoA + malonyl-CoA + H(+) = 3-oxo-(11Z,14Z,17Z,20Z,23Z)-hexacosapentaenoyl-CoA + CO2 + CoA
Rhea reaction RHEA:37243

Left side:
- (9Z,12Z,15Z,18Z,21Z)-tetracosapentaenoyl-CoA [(9Z,12Z,15Z,18Z,21Z)-tetracosapentaenoyl-CoA(4−)]: CHEBI:74083; formula C45H68N7O17P3S, charge -4; SMILES CC/C=C\C/C=C\C/C=C\C/C=C\C/C=C\CCCCCCCC(=O)SCCNC(=O)CCNC(=O)[C@H](O)C(C)(C)COP(=O)([O-])OP(=O)([O-])OC[C@H]1O[C@@H](n2cnc3c(N)ncnc32)[C@H](O)[C@@H]1OP(=O)([O-])[O-]
- malonyl-CoA [malonyl-CoA(5−)]: CHEBI:57384; formula C24H33N7O19P3S, charge -5; SMILES CC(C)(COP(=O)([O-])OP(=O)([O-])OC[C@H]1O[C@@H](n2cnc3c(N)ncnc32)[C@H](O)[C@@H]1OP(=O)([O-])[O-])[C@@H](O)C(=O)NCCC(=O)NCCSC(=O)CC(=O)[O-]
- H(+) [hydron]: CHEBI:15378; formula H, charge 1; SMILES [H+]
Right side:
- 3-oxo-(11Z,14Z,17Z,20Z,23Z)-hexacosapentaenoyl-CoA [(11Z,14Z,17Z,20Z,23Z)-3-oxohexacosapentaenoyl-CoA(4−)]: CHEBI:74663; formula C47H70N7O18P3S, charge -4; SMILES CC/C=C\C/C=C\C/C=C\C/C=C\C/C=C\CCCCCCCC(=O)CC(=O)SCCNC(=O)CCNC(=O)[C@H](O)C(C)(C)COP(=O)([O-])OP(=O)([O-])OC[C@H]1O[C@@H](n2cnc3c(N)ncnc32)[C@H](O)[C@@H]1OP(=O)([O-])[O-]
- CO2 [carbon dioxide]: CHEBI:16526; formula CO2, charge 0; SMILES O=C=O
- CoA [coenzyme A(4−)]: CHEBI:57287; formula C21H32N7O16P3S, charge -4; SMILES CC(C)(COP(=O)([O-])OP(=O)([O-])OC[C@H]1O[C@@H](n2cnc3c(N)ncnc32)[C@H](O)[C@@H]1OP(=O)([O-])[O-])[C@@H](O)C(=O)NCCC(=O)NCCS
Reaction SMILES (left to right): CC/C=C\C/C=C\C/C=C\C/C=C\C/C=C\CCCCCCCC(=O)SCCNC(=O)CCNC(=O)[C@H](O)C(C)(C)COP(=O)([O-])OP(=O)([O-])OC[C@H]1O[C@@H](N2C=NC3=C2N=CN=C3N)[C@H](O)[C@@H]1OP(=O)([O-])[O-].CC(C)(COP(=O)([O-])OP(=O)([O-])OC[C@H]1O[C@@H](N2C=NC3=C2N=CN=C3N)[C@H](O)[C@@H]1OP(=O)([O-])[O-])[C@@H](O)C(=O)NCCC(=O)NCCSC(=O)CC(=O)[O-].[H+]>>CC/C=C\C/C=C\C/C=C\C/C=C\C/C=C\CCCCCCCC(=O)CC(=O)SCCNC(=O)CCNC(=O)[C@H](O)C(C)(C)COP(=O)([O-])OP(=O)([O-])OC[C@H]1O[C@@H](N2C=NC3=C2N=CN=C3N)[C@H](O)[C@@H]1OP(=O)([O-])[O-].O=C=O.CC(C)(COP(=O)([O-])OP(=O)([O-])OC[C@H]1O[C@@H](N2C=NC3=C2N=CN=C3N)[C@H](O)[C@@H]1OP(=O)([O-])[O-])[C@@H](O)C(=O)NCCC(=O)NCCS
Status: approved, chemically balanced.
Gene Ontology function: GO:0009922 fatty acid elongase activity
Specific form of: a very-long-chain acyl-CoA + malonyl-CoA + H(+) = a very-long-chain 3-oxoacyl-CoA + CO2 + CoA (RHEA:32727)

Enzymes curated in Swiss-Prot (4 proteins, 4 organisms):
- Homo sapiens (Human): ELOVL4, Very long chain fatty acid elongase 4 (Q9GZR5; physiological direction left-to-right; by similarity)
- Macaca fascicularis (Crab-eating macaque) (Cynomolgus monkey): ELOVL4, Very long chain fatty acid elongase 4 (Q95K73; physiological direction left-to-right; by similarity)
- Macaca mulatta (Rhesus macaque): ELOVL4, Very long chain fatty acid elongase 4 (Q3S8M4; physiological direction left-to-right; by similarity)
- Mus musculus (Mouse): Elovl4, Very long chain fatty acid elongase 4 (Q9EQC4; physiological direction left-to-right; curator inference; PMID:22199362)

Literature: PMID:22199362
